Reaction: (E)-caffeoyl-CoA + 3-(3,4-dihydroxyphenyl)propanoate = (E)-caffeate + hydrocaffeoyl-CoA
Mass and charge balanced.

The same reaction in each source database:
- KEGG: Dihydrocaffeoyl-CoA + Caffeate <=> 3,4-Dihydroxyphenylpropanoate + Caffeoyl-CoA
- MetaCyc: hydrocaffeoyl-CoA + trans-caffeate = hydrocaffeate + (E)-caffeoyl-CoA
- Rhea: hydrocaffeoyl-CoA + (E)-caffeate = 3-(3,4-dihydroxyphenyl)propanoate + (E)-caffeoyl-CoA
- ModelSEED: Caffeate + 3-(3,4-dihydroxyphenyl)propanoyl-CoA = Caffeoyl-CoA + Dihydrocaffeic acid

Names: 3-(3,4-dihydroxyphenyl)propanoyl-CoA:(2E)-3-(3,4-dihydroxyphenyl)prop-2-enoate CoA-transferase; caffeate CoA-transferase
EC numbers: 2.8.3.23 (caffeate CoA-transferase)
Source identifiers: KEGG R11206, MetaCyc RXN-16745, Rhea 38027, ModelSEED rxn42997
MetaNetX MNXR114504
